Metabolism of cyclophosphamide
Synthesis of cyclophosphamide metabolites by a peroxygenase from Marasmius rotula for toxicological studies on human cancer cells. Susanne Steinbrecht, et al. AMB Express. 2020;10:128. PMC7368878, F1

Metabolism of cyclophosphamide. The activation pathway requires hydroxylation of CPA by the human cytochrome P450 system (especially CYP2B6, -2C19 and -3A4). The primary metabolite 4-OH-CPA is in equilibrium with its tautomer aldophosphamide (APA) that undergoes -elimination to the final toxic metabolites phosphoramide mustard (PAM) and acrolein. Through an oxidative reaction catalyzed by alcohol dehydrogenases (ADH) and particularly aldehyde dehydrogenase 1 (ALDH1), 4-OH-CPA and APA are irreversibly deactivated.Figure adapted from de Jonge et al. (de Jonge et al. )
